4-amino-4-deoxy-alpha-L-arabinose undecaprenyl phosphate biosynthesis in Shigella boydii serotype 4 (strain Sb227)

Class: Glycolipid biosynthesis

Sub-pathway: 4-amino-4-deoxy-alpha-L-arabinose undecaprenyl phosphate from UDP-4-deoxy-4-formamido-beta-L-arabinose and undecaprenyl phosphate
Step 1 of 2: Undecaprenyl-phosphate 4-deoxy-4-formamido-L-arabinose transferase, gene arnC (SBO_2291), UniProt Q31YK3, EC 2.4.2.53
  UDP-4-deoxy-4-formamido-beta-L-arabinose + di-trans,octa-cis-undecaprenyl phosphate = 4-deoxy-4-formamido-alpha-L-arabinopyranosyl di-trans,octa-cis-undecaprenyl phosphate + UDP [RHEA:27722]
  Location: Cell inner membrane; Multi-pass membrane protein
  Evidence for the pathway: by sequence model
Step 2 of 2: Probable 4-deoxy-4-formamido-L-arabinose-phosphoundecaprenol deformylase ArnD, gene arnD (SBO_2293), UniProt Q31YK1, EC 3.5.1.n3
  4-deoxy-4-formamido-alpha-L-arabinopyranosyl di-trans,octa-cis-undecaprenyl phosphate + H2O = 4-amino-4-deoxy-alpha-L-arabinopyranosyl di-trans,octa-cis-undecaprenyl phosphate + formate [RHEA:27734]
  Function: Catalyzes the deformylation of 4-deoxy-4-formamido-L-arabinose-phosphoundecaprenol to 4-amino-4-deoxy-L-arabinose-phosphoundecaprenol. The modified arabinose is attached to lipid A and is required for resistance to polymyxin and cationic antimicrobial peptides.
  Evidence for the pathway: by sequence model
